Targets of PUT3
Saccharomyces cerevisiae S288C, Saccharomyces Genome Database

Regulator gene: YKL015W, Put3p

Activated targets (1):
- BAT2 (YJR148W), branched-chain-amino-acid transaminase BAT2: Northern assay, branched-chain amino acid catabolic process; chromatin immunoprecipitation-qPCR, branched-chain amino acid catabolic process

Repressed targets (3):
- LEU2 (YCL018W), 3-isopropylmalate dehydrogenase: Northern assay, branched-chain amino acid catabolic process
- LEU1 (YGL009C), 3-isopropylmalate dehydratase LEU1: Northern assay, branched-chain amino acid catabolic process
- BAT1 (YHR208W), branched-chain-amino-acid transaminase BAT1: Northern assay, branched-chain amino acid catabolic process
